Kinase or kinase group: MAPK11 (mitogen-activated protein kinase 11)
Species: Homo sapiens
Database: Phospho.ELM

Substrates and sites (3):
- HBP1 (HMG-box transcription factor 1): S402 ARSGFSKNCGSPGSSQLSSNS; PMID 14612426
- HNF4A (hepatocyte nuclear factor 4 alpha): S167 QAEVLSRQITSPVSGINGDIR; PMID 16351573
- MAPKAPK5 (MAPK activated protein kinase 5): T182 FAKIDQGDLMTPQFTPYYVAP; PMID 9628874
